A human signalling or metabolic network element (an asterisk marks a variant)

[Definition]
TAX == IKBKG -> IKKA -> (NFKB2+RELB)

[Steps]
1) TAX (tax) forms a complex with IKBKG.
2) IKBKG activates IKKA (CHUK).
3) IKKA activates (NFKB2+RELB).

[Perturbants]
- K21857 (TAX)  tax; HTLV protein Tax-1

[Genes]
- IKBKG; inhibitor of nuclear factor kappa B kinase subunit gamma (GeneID 8517)
- CHUK; conserved helix-loop-helix ubiquitous kinase (GeneID 1147)
- NFKB2; nuclear factor kappa B subunit 2 (GeneID 4791)
- RELB; RELB proto-oncogene, NF-kB subunit (GeneID 5971)

The network described above: HTLV-1 Tax to CD40-NFKB signaling pathway
KEGG network element N00506, Homo sapiens
Type: Pathogen

[Network maps]
- TNF signaling (nt06516)
- TNF signaling (cancer) (nt06223)
- Human T-cell leukemia virus 1 (HTLV-1) (nt06160)

[Pathways]
- Human T-cell leukemia virus 1 infection (hsa05166)

[Diseases]
- Adult T-cell leukemia (H00009)

[References]
- Harhaj EW and Harhaj NS. Mechanisms of persistent NF-kappaB activation by HTLV-I tax. IUBMB Life 57:83-91 (2005) doi:10.1080/15216540500078715
- Boxus M et al. The HTLV-1 Tax interactome. Retrovirology 5:76 (2008) doi:10.1186/1742-4690-5-76
- Sun SC and Yamaoka S. Activation of NF-kappaB by HTLV-I and implications for cell transformation. Oncogene 24:5952-64 (2005) doi:10.1038/sj.onc.1208969
